# Globoside NORint (d18:0)

SwissLipids class SLM:000758204.
Synonyms: beta-D-GalNAc-(1->3)-alpha-D-Gal-(1->4)-beta-D-GalNAc-(1->3)-alpha-D-Gal-(1->4)-beta-D-Gal-(1->4)-beta-D-Glc-(1<->1')-N-acylsphinganine
Parent class: Globoside NORint
Formula: C59H104N3O33R
SMILES: [C@H]([C@@H](CCCCCCCCCCCCCCC)O)(NC(=O)*)CO[C@@H]1O[C@@H]([C@@H](O[C@@H]2O[C@@H]([C@H](O[C@@H]3[C@@H]([C@@H](O[C@H]4[C@@H]([C@H]([C@@H](O[C@@H]5[C@@H]([C@@H](O[C@H]6[C@@H]([C@H]([C@@H](O)[C@H](O6)CO)O)NC(C)=O)[C@H]([C@@H](CO)O5)O)O)[C@H](O4)CO)O)NC(C)=O)[C@H]([C@@H](CO)O3)O)O)[C@@H]([C@H]2O)O)CO)[C@@H]([C@H]1O)O)CO
ChEBI: CHEBI:140736
Lipid structures in the class: 85